Pathway figure: Intracellular checkpoint of IL-15 signaling in human or murine NK cells
Paper: Harnessing IL-15 signaling to potentiate NK cell-mediated cancer immunotherapy. Shoubao Ma, et al. Trends Immunol. ;43(10):833-847. PMC9612852, F2
Automatic matches of the figure's words to Homo sapiens gene names (unchecked): GRB2, XBP1, JAK1, STAT3, GAB2, GZMB, EOMES, OTUB1, IL15RA, JAK3, MTOR, FOXO1

Caption: IL-15 binds to the IL-15Rα expressed on antigen-presenting cells and then is presented in trans to IL-2/IL-15Rβγ heterodimer on NK cells []. IL-15 induces activation of JAK1/STAT3 via the β chain and JAK3/STAT5 via the γ chain [–]. Phosphorylated STAT3 and STAT5 proteins translocate to the nucleus where they activate transcription of the anti-apoptotic proteins BCL-2 [] and MCL-1[] and the oncogene c-Myc [,]. Activated adaptor protein Shc promotes Gab2 phosphorylation through the adaptor Grb2, and then induces the activation of PI3K-AKT-mTOR signaling []. XBP1 is induced by AKT and translocates to the nucleus, where it promotes GZMB expression []. mTORC1 drives the E4BP4-Eomes-CD122 pathway [,]. The third RAS-RAF-MAPK pathway induces the activation of c-Fos, c-Jun, and c-Myc, which promote NK cell proliferation []. There are also some intracellular checkpoints that negatively regulate IL-15 signaling. CIS interacts with JAK1 and inhibits its enzymatic activity []. ZHX2 blocks STAT5 activation []. SOCS-2 inhibits STAT5 phosphorylation []. OTUB1 inhibits AKT phosphorylation []. TIPE2 suppresses mTOR activity []. Foxo1 binds to the Tbx21 promoter and inhibits T-bet transcription []. Abbreviations: JAK, Janus kinase; STAT, signal transducer and activator of transcription; XBP1, X-box binding protein 1; GZMB, granzyme B; E4BP4, E4 promoter-binding protein 4; Eomes, eomesodermin; CIS, cytokine-inducible Src homology 2–containing protein; ZHX2, zinc fingers and homeoboxes; OTUB1, OTU domain-containing ubiquitin aldehyde-binding protein 1; TIPE2, tumor necrosis factor–α–induced protein-8 like-2; Foxo1, forkhead box o1. Created with Biorender.com
